Text mining of the figure suggests these Homo sapiens genes: ROR2, RHOA, CDC42

Caption: Non canonical Wnt signaling. In Wnt/PCP signaling (left), the binding of Wnt ligands to ROR-Frizzled receptor complex results in the activation of Dvl. The activated Dvl triggers the activation of small GTPase Rho by the de-inhibition of cytoplasmic protein DAAM. Rac1 and Rho together trigger ROCK and JNK and promote polarized cell migration. On the other hand, the WNT/Ca+2 pathway (right) activates PLC to produce DAG and IP3, leading to intracellular calcium fluxes that activate PKC isoforms other than calcineurin and calcium-modulated kinases (CAMKII), which then exhibit an NFAT-dependent transcriptional response.
Paper: Wnt Signaling and Its Significance Within the Tumor Microenvironment: Novel Therapeutic Insights. Sonal Patel, et al. Front Immunol. 2019;10:2872. PMC6927425, F2
Pathway figure: Non canonical Wnt signaling
